A compound

## Properties
Formula: C24H40O4
Exact mass: 392.2927
Mol weight: 392.57

## Reactions
Lithocholic acid + [Reduced NADPH---hemoprotein reductase] + Oxygen <=> this compound + [Oxidized NADPH---hemoprotein reductase] + H2O (R07206, EC 1.14.14.57)

## Pathways
Secondary bile acid biosynthesis (map00121)

## Classification
Compounds with biological roles > Steroids > 24-Carbon atoms > Cholane derivatives
Lipids > ST  Sterol lipids > ST04 Bile acids and derivatives > ST0401 C24 bile acids, alcohols, and derivatives

Name of this compound: Hyodeoxycholate
KEGG compound C15517
Also called: Hyodesoxycholic acid; 6alpha-Hydroxylithocholate; Iodeoxycholic acid; 3alpha,6alpha-Dihydroxy-5beta-cholanic acid

## Cross-references
CAS: 83-49-8
PubChem: 17396509
LIPIDMAPS: LMST04010024
KNApSAcK: C00030498
NIKKAJI: J4.636A
